One subsystem of OptFlux repository model AraGEM, a genome-scale metabolic model of Arabidopsis thaliana: 15 reactions and 24 genes.

1. histidinol-phosphate aminotransferase, putative, EC 2.6.1.9
   L-Histidinol phosphate + 2-Oxoglutarate_c ⇌ 3-(Imidazol-4-yl)-2-oxopropyl phosphate + L-Glutamate_c  (cytosol)
   Genes: HISN6B

2. 1-(5-Phospho-D-ribosyl)-ATP:pyrophosphate phosphoribosyl-transferase, EC 2.4.2.17
   ATP_c + 5-Phospho-alpha-D-ribose 1-diphosphate → Phosphoribosyl-ATP + Pyrophosphate_c  (cytosol)
   Genes: ATP-PRT2

3. histidine biosynthesis bifunctional protein (HISIE), EC 3.6.1.31
   Phosphoribosyl-ATP + H2O_c → Phosphoribosyl-AMP + Pyrophosphate_c  (cytosol)
   Genes: AT-IE

4. histidine biosynthesis bifunctional protein (HISIE), EC 3.6.1.31
   Phosphoribosyl-AMP + H2O_c → 5-(5-Phospho-D-ribosylaminoformimino)-1-(5-phosphoribosyl)-imidazole-4-carboxamide  (cytosol)
   Genes: AT-IE

5. N'-5'-phosphoribosyl-formimino-5-aminoimidazole-4- carboxamide ribonucleotide isomerase, EC 5.3.1.16
   5-(5-Phospho-D-ribosylaminoformimino)-1-(5-phosphoribosyl)-imidazole-4-carboxamide → N-(5'-Phospho-D-1'-ribulosylformimino)-5-amino-1-(5''-phospho-D-ribosyl)-4-imidazolecarboxamide  (cytosol)
   Genes: APG10

6. imidazole glycerol phosphate synthase hisHF, chloroplast / IGP synthase / ImGPP synthase / IGPS, EC 4.1.3.-
   N-(5'-Phospho-D-1'-ribulosylformimino)-5-amino-1-(5''-phospho-D-ribosyl)-4-imidazolecarboxamide + L-Glutamine_c → 1-(5'-Phosphoribosyl)-5-amino-4-imidazolecarboxamide + L-Glutamate_c + D-erythro-1-(Imidazol-4-yl)glycerol 3-phosphate  (cytosol)

7. imidazoleglycerol-phosphate dehydratase, putative, EC 4.2.1.19
   D-erythro-1-(Imidazol-4-yl)glycerol 3-phosphate → 3-(Imidazol-4-yl)-2-oxopropyl phosphate + H2O_c  (cytosol)
   Genes: HISN5B

8. copper amine oxidase, putative, EC 1.4.3.22
   1H-Imidazole-4-ethanamine + Oxygen_c + H2O_c → Imidazole-4-acetaldehyde + NH3_c + H2O2  (cytosol)

9. aldehyde dehydrogenase, mitochondrial (ALDH3), EC 1.2.1.3
   Imidazole-4-acetaldehyde + NAD+ + H2O_c → Imidazole-4-acetate + NADH + H+_c  (cytosol)
   Genes: ALDH2B7 or ALDH7B4 or ALDH2B4 or ALDH3I1

10. L-Histidinol-phosphate phosphohydrolase, EC 3.1.3.15
   L-Histidinol phosphate + H2O_c → L-Histidinol + Orthophosphate_c  (cytosol)

11. L-Histidinol:NAD+ oxidoreductase, EC 1.1.1.23
   L-Histidinol + NAD+ → L-Histidinal + NADH + H+_c  (cytosol)
   Genes: HDH

12. L-Histidinal:NAD+ oxidoreductase, EC 1.1.1.24
   L-Histidinal + H2O_c + 2 NAD+ → L-Histidine + 2 NADH + H+_c  (cytosol)
   Genes: NF

13. protein arginine N-methyltransferase family protein, EC 2.1.1.-
   L-Histidine + S-Adenosyl-L-methionine → N(pi)-Methyl-L-histidine + S-Adenosyl-L-homocysteine  (cytosol)
   Genes: AT1G50000 or PRMT1A or DIM1A or AT3G13180 or PRMT6 or AT3G27180 or PRMT7 or PRMT11 or AT5G57300 or DIM1B

14. histidyl-tRNA synthetase, putative / histidine--tRNA ligase, putative, EC 6.1.1.21
   ATP_c + L-Histidine + tRNA(His)_c → AMP_c + Pyrophosphate_c + L-Histidyl-tRNA(His)_c  (cytosol)
   Genes: AT3G02760 or HRS1

15. carboxy-lyase, EC 4.1.1.22
   L-Histidine → 1H-Imidazole-4-ethanamine + CO2_c  (cytosol)
   Genes: EMB1075

Subsystem: Histidine metabolism